Organism: Rattus norvegicus
Source: iPTMnet
Note: the organism is that of the substrates

Substrates (phosphorylation sites) (4):
- Calm1 (calmodulin 1): T45 (UniProt); PMID 12392717
- Calm2 (calmodulin 2): T45 (UniProt); PMID 12392717
- Calm3 (calmodulin 3): T45 (UniProt); PMID 12392717
- Creb1 (cAMP responsive element binding protein 1): S119 (UniProt); PMID 1646483

Enzyme: CaMK4
